Reaction catalysed:
- 5-hydroxy-2-oxo-4-ureido-2,5-dihydro-1H-imidazole-5-carboxylate + H(+) = (S)-allantoin + CO2
Rhea reactions: 5-hydroxy-2-oxo-4-ureido-2,5-dihydro-1H-imidazole-5-carboxylate + H(+) = (S)-allantoin + CO2 (RHEA:26301)
Pathways recorded on its proteins:
- Purine metabolism; urate degradation; (S)-allantoin from urate (14)

Swiss-Prot proteins (11 in 11 organisms):
- Amia calva (Bowfin): urad (Q0ZDF7)
- Arabidopsis thaliana (Mouse-ear cress): TTL (Q9LVM5)
- Bacillus sp. (strain TB-90): uao (Q45697)
- Bacillus subtilis (strain 168): pucL (O32141)
- Bos taurus (Bovine): URAD (A5PJD0)
- Danio rerio (Zebrafish) (Brachydanio rerio): urad (A1L259)
- Halalkalicoccus jeotgali (strain DSM 18796 / CECT 7217 / JCM 14584 / KCTC 4019 / B3): HacjB3_16066 (D8JBB8)
- Haloferax volcanii (strain ATCC 29605 / DSM 3757 / JCM 8879 / NBRC 14742 / NCIMB 2012 / VKM B-1768 / DS2) (Halobacterium volcanii): HVO_B0301 (D4GPU8)
- Homo sapiens (Human): URAD (A6NGE7)
- Mus musculus (Mouse): Urad (Q283N4)
- Xenopus laevis (African clawed frog): urad (A1L1C5)

This is EC 4.1.1.97, 2-oxo-4-hydroxy-4-carboxy-5-ureidoimidazoline decarboxylase.
Other names: OHCU decarboxylase
Class: Lyases (EC 4.-.-.-) > Carbon-carbon lyases (EC 4.1.-.-) > Carboxy-lyases (EC 4.1.1.-)
Comments:
- This enzyme is part of the pathway from urate to (S)-allantoin, which is present in bacteria, plants and animals (but not in humans).
- Formerly EC 4.1.1.n1.
